Compound: 2-Deoxy-alpha-D-ribopyranose
KEGG compound C08347

[Properties]
Formula: C5H10O4
Exact mass: 134.0579
Mol weight: 134.13

[Cross-references]
CAS: 36792-85-5
PubChem: 10544
ChEBI: 27806
NIKKAJI: J6.332K
